Ortholog: cyanide hydratase
KEGG ortholog K10675
EC: 4.2.1.66

Reactions catalysed
* Formamide <=> Hydrogen cyanide + H2O (R01408)

Pathways
* Cyanoamino acid metabolism (map00460)
* Metabolic pathways (map01100)

Functional classification
* Enzymes > 4. Lyases > 4.2  Carbon-oxygen lyases > 4.2.1  Hydro-lyases > 4.2.1.66  cyanide hydratase

Cross-references
* GO: 0030196

References
* Vesela AB et al. Bringing nitrilase sequences from databases to life: the search for novel substrate specificities with a focus on dinitriles. Appl Microbiol Biotechnol 100:2193-202 (2016) doi:10.1007/s00253-015-7023-1
* Wang P and VanEtten HD. Cloning and properties of a cyanide hydratase gene from the phytopathogenic fungus Gloeocercospora sorghi. Biochem Biophys Res Commun 187:1048-54 (1992) PMID:1382413
